Glycerol degradation via glycerol kinase pathway in Haloferax volcanii (strain ATCC 29605 / DSM 3757 / JCM 8879 / NBRC 14742 / NCIMB 2012 / VKM B-1768 / DS2) (Halobacterium volcanii)

Class: Polyol metabolism

Sub-pathway: sn-glycerol 3-phosphate from glycerol
Step 1 of 1: Glycerol kinase, gene glpK (HVO_1541), UniProt D4GYI5, EC 2.7.1.30
  glycerol + ATP = sn-glycerol 3-phosphate + ADP + H(+) [RHEA:21644]
  Evidence for the pathway: by sequence model

Sub-pathway: glycerone phosphate from sn-glycerol 3-phosphate (anaerobic route)
Step 1 of 1: Anaerobic glycerol-3-phosphate dehydrogenase subunit A1, gene gpdA1 (HVO_1538), UniProt D4GYI2, EC 1.1.5.3
  a quinone + sn-glycerol 3-phosphate = dihydroxyacetone phosphate + a quinol [RHEA:18977] PMID:21725010
  Cofactors: FAD, FMN
  Regulation: Up-regulated by glycerol and no inhibition by glucose.
  Location: Cell membrane; Peripheral membrane protein
  Function: Conversion of glycerol 3-phosphate to dihydroxyacetone phosphate. Required for growth on glycerol and for glycerol metabolism.
Step 1 of 1: Anaerobic glycerol-3-phosphate dehydrogenase subunit A2, gene gpdA2 (HVO_A0269), UniProt D4GQU6, EC 1.1.5.3
  a quinone + sn-glycerol 3-phosphate = dihydroxyacetone phosphate + a quinol [RHEA:18977] PMID:21725010
  Cofactors: FAD, FMN
  Location: Cell membrane; Peripheral membrane protein
